# ceramide cholinephosphotransferase
EC 2.7.8.3
Class: Transferases > Transferring phosphorus-containing groups > Transferases for other substituted phosphate groups
Systematic name: CDP-choline:N-acylsphingosine cholinephosphotransferase
Also called: phosphorylcholine-ceramide transferase

[Reaction]
  CDP-choline + a ceramide = CMP + sphingomyelin

[Reactions in KEGG]
  CDP-choline + N-Acylsphingosine <=> CMP + Sphingomyelin (R01891)

[Substrates]
  CDP-choline; ceramide

[Products]
  CMP; sphingomyelin

[Pathways]
  Sphingolipid metabolism (map00600)
  Metabolic pathways (map01100)

[History]
  EC 2.7.8.3 created 1965

[References]
  Kennedy EP. Phosphorylcholine-glyceride transferase. Methods Enzymol 5:484-486 (1962)
  SRIBNEY M and KENNEDY EP. The enzymatic synthesis of sphingomyelin. J Biol Chem 233:1315-22 (1958) PMID:13610834
